Fatty acid biosynthesis         (undecanoic acid; c11:0) in Acinetobacter baumannii AYE
Subsystem of iCN718, a genome-scale metabolic model of Acinetobacter baumannii AYE. It holds 1 reaction and 8 genes.

reaction | equation | compartment | EC | gene rule | PMID
UNDACP | 4 Malonyl-[acyl-carrier protein] + 8 NADPH + Propanoyl-ACP -> 4 Acyl carrier protein + 4 CO2 + 8 NADP+ + Undecanoyl-ACP | cytosol | - | ABAYE_RS07935 or ABAYE_RS08850 or ABAYE_RS11380 or (ABAYE_RS14915 and ABAYE_RS16180 and ABAYE_RS14690 and ABAYE_RS12850 and ABAYE_RS08270) | -

Genes: ABAYE_RS07935, ABAYE_RS08850, ABAYE_RS11380, ABAYE_RS14915, ABAYE_RS16180, ABAYE_RS14690, ABAYE_RS12850, ABAYE_RS08270